EC 2.4.1.106: isovitexin beta-glucosyltransferase (BRENDA)
Reaction: UDP-glucose + isovitexin = UDP + isovitexin 2''-O-beta-D-glucoside
Class: Transferases > Glycosyltransferases > Hexosyltransferases
Synonyms: glucosyltransferase, uridine diphosphoglucose-isovitexin 2''-, uridine diphosphoglucose-isovitexin 2''-glucosyltransferase
KEGG pathways: Flavone and flavonol biosynthesis
MetaCyc pathways: isovitexin glycosides biosynthesis

Protein in Silene latifolia subsp. alba: studied in [Heinsbroek 1980, Van Brederode 1979]
Natural substrates and products in Silene latifolia subsp. alba: UDP-glucose + isovitexin -> UDP + isovitexin 2''-O-beta-D-glucoside (pathway in flavone glycoside metabolism) [Heinsbroek 1980]
Substrates and products in Silene latifolia subsp. alba: UDP-glucose + isovitexin -> UDP + isovitexin 2''-O-beta-D-glucoside [Heinsbroek 1980]; UDP-glucose + isoorientin -> UDP + isoorientin 2''-O-beta-D-glucoside [Van Brederode 1979]; UDP-glucose + isovitexin -> UDP + isovitexin 2''-O-beta-D-glucoside (ionisation grade of substrates influences their binding to the enzyme) [Van Brederode 1979]
Metals and ions in Silene latifolia subsp. alba: Ca2+ (stimulation) [Heinsbroek 1980]; Co2+ (stimulation) [Heinsbroek 1980]; Mg2+ (stimulation) [Heinsbroek 1980]; Mn2+ (stimulates) [Heinsbroek 1980]
Inhibitors (-) in Silene latifolia subsp. alba: Mn2+ (above 25 mM) [Heinsbroek 1980]
KM in Silene latifolia subsp. alba: 0.09 mM for isovitexin [Heinsbroek 1980, Van Brederode 1979]; 0.3 mM for UDPglucose (reaction with isovitexin) [Heinsbroek 1980, Van Brederode 1979]; 0.45 mM for isoorientin [Van Brederode 1979]; 0.75 mM for UDPglucose (reaction with isoorientin) [Van Brederode 1979]
Source tissue in Silene latifolia subsp. alba: petal [Heinsbroek 1980, Van Brederode 1979]; leaf [Van Brederode 1979]
pH optimum in Silene latifolia subsp. alba: 8.5 (reaction with isovitexin) [Heinsbroek 1980, Van Brederode 1979]; 7.5 (reaction with isoorientin) [Van Brederode 1979]
pH range in Silene latifolia subsp. alba: 6.5-8.5 (pH 6.5: about 40% of maximal activity, pH 8.5: about 30% of maximal activity, reaction with isoorientin) [Van Brederode 1979]; 7.5-9.5 (about 50% of maximal activity at pH 7.5 and at pH 9.5, reaction with isovitexin) [Van Brederode 1979]

References:
[Heinsbroek 1980] Heinsbroek, R.; van Brederode, J.; van Nigtevecht, G.; Maas, J.; Kamsteeg, J.; Besson, E.; Chopin, J. The 2'æ-O-glucosylation of vitexin and isovitexin in petals of Silene alba is catalysed by two different enzymes (1980), Phytochemistry, 19, 1935-1937.
[Van Brederode 1979] Van Brederode, J.; Chopin, J.; Kamsteeg, J.; van Nigtevecht, G.; Heinsbroek, R. The pH dependent substrate specificity of UDP-fglucose:isovitexin 2'æ-O-glucosyltransferase (1979), Phytochemistry, 18, 655-656.